Subunit: TNFSF10
Organism: Homo sapiens

Complexes listed under this subunit:
TNFSF10 x2 [PDB; PDB:1d2q]